Pathway analysis reveals that most highly regulated inflammatory mediators are associated with the TREM-1 signaling pathway
GPR84 and TREM-1 Signaling Contribute to the Pathogenesis of Reflux Esophagitis. Heba Abdel-Aziz, et al. Mol Med. 2015;21(1):1011-1024. PMC4982478, F3

Pathway analysis reveals that most highly regulated inflammatory mediators are associated with the TREM-1 signaling pathway. The preprogrammed TREM-1 signaling pathway was merged with the preprogrammed genes known to be highly modulated during esophagitis (Ingenuity Systems 2014). This dataset was overlaid with the real gene expression array data obtained from the esophageal tissue of the different experimental groups to identify modulated genes. The red color indicates the upregulation of a particular gene expression, and the green color indicates downregulation. The intensity of the color signifies the magnitude of regulation. Grey color indicates no gene modulation. For a better overview, genes that were not modulated in any of the groups were removed from the pathway. The figure shows gene expression of the esophagitis group compared with the sham-operated group (A), the STW5- treated (0.5 and 2 mL/kg, respectively) groups in comparison to the esophagitis group (B, C) and the omeprazole-treated (30 mg/kg) group in comparison to the esophagitis group (D).
